Type: protein
Organism: Homo sapiens

Targets:
1. [this protein] up-regulates the activity of A3/b1 integrin (complex) by binding. PMID 26350464
2. [this protein] up-regulates the activity of ERBB2 by binding. PMID 26350464

Regulator: SDC1
Identifier: P18827
Protein name: Syndecan-1